phenylsaligenin cyclic phosphate
Mus musculus, Comparative Toxicogenomics Database, MeSH C046357

Phenylsaligenin cyclic phosphate results in decreased activity of protein:
- Ache (PMID 9268605)
- Bche (PMID 9890196)
- Pnpla6 (PMID 20188121)
- Tgm2 (PMID 19735718)

Phenylsaligenin cyclic phosphate results in decreased expression of protein:
- Tgm2 (PMID 19735718)

Phenylsaligenin cyclic phosphate results in increased activity of protein:
- Tgm2 (PMID 32749514)

Interactions in context:
- [phenylsaligenin cyclic phosphate co-treated with Bucladesine] results in increased activity of TGM2 protein (PMID 32749514)

Effects on cell and tissue processes:
- phenylsaligenin cyclic phosphate results in decreased neuron differentiation, in Brain, Neurons, Cell Line, Tumor (PMID 32749514)
